SAR131675
Homo sapiens, Comparative Toxicogenomics Database, MeSH C576806

Interactions in context:
- SAR131675 inhibits the reaction [VEGFC protein results in increased phosphorylation of AKT1 protein] (PMID 33157413)
- SAR131675 inhibits the reaction [VEGFC protein results in increased phosphorylation of FLT4 protein] (PMID 33157413)
- SAR131675 inhibits the reaction [VEGFC protein results in increased phosphorylation of MAPK1 protein] (PMID 33157413)
- SAR131675 inhibits the reaction [VEGFC protein results in increased phosphorylation of MAPK3 protein] (PMID 33157413)
